Organism: Streptococcus sanguinis (strain SK36)

Sub-pathway: N(2)-acetyl-L-ornithine from L-glutamate
Step 2 of 4: Acetylglutamate kinase, gene argB (SSA_0759), UniProt A3CLY6, EC 2.7.2.8
  N-acetyl-L-glutamate + ATP = N-acetyl-L-glutamyl 5-phosphate + ADP [RHEA:14629]
  Location: Cytoplasm
  Evidence for the pathway: by sequence model
Step 3 of 4: N-acetyl-gamma-glutamyl-phosphate reductase, gene argC (SSA_0757), UniProt A3CLY4, EC 1.2.1.38
  N-acetyl-L-glutamate 5-semialdehyde + phosphate + NADP(+) = N-acetyl-L-glutamyl 5-phosphate + NADPH + H(+) [RHEA:21588]
  Location: Cytoplasm
  Function: Catalyzes the NADPH-dependent reduction of N-acetyl-5-glutamyl phosphate to yield N-acetyl-L-glutamate 5-semialdehyde.
  Evidence for the pathway: by sequence model

Sub-pathway: carbamoyl phosphate from bicarbonate
Step 1 of 1: Carbamoyl phosphate synthase large chain, gene carB (SSA_1341), UniProt A3CNI5, EC 6.3.4.16, 6.3.5.5
  hydrogencarbonate + L-glutamine + 2 ATP + H2O = carbamoyl phosphate + L-glutamate + 2 ADP + phosphate + 2 H(+) [RHEA:18633]
  hydrogencarbonate + NH4(+) + 2 ATP = carbamoyl phosphate + 2 ADP + phosphate + 2 H(+) [RHEA:18029]
  Cofactors: Mg(2+), Mn(2+)
  Evidence for the pathway: by sequence model

Sub-pathway: L-arginine from L-ornithine and carbamoyl phosphate
Step 2 of 3: Argininosuccinate synthase, gene argG (SSA_2142), UniProt A3CQQ4, EC 6.3.4.5
  L-citrulline + L-aspartate + ATP = 2-(N(omega)-L-arginino)succinate + AMP + diphosphate + H(+) [RHEA:10932]
  Location: Cytoplasm
  Evidence for the pathway: by sequence model
Step 3 of 3: Argininosuccinate lyase, gene argH (SSA_2141), UniProt A3CQQ3, EC 4.3.2.1
  2-(N(omega)-L-arginino)succinate = fumarate + L-arginine [RHEA:24020]
  Location: Cytoplasm
  Evidence for the pathway: by sequence model

Pathway: L-arginine biosynthesis (amino-acid biosynthesis) in Streptococcus sanguinis (strain SK36).
